Regulon: NtrC regulon
Species: Magnetospirillum magneticum AMB-1
Database: RegPrecise 3
Biological process: Nitrogen assimilation
Effector: Phosphorylated NtrB, signal histidine kinase
Regulator family: Fis
Regulator locus tag: amb2367
Regulog: NtrC - Rhodospirillales
Regulator type: Transcription factor
Regulation mode: activator (repressor)
Size: 17 genes in 7 operons
Method: comparative genomics reconstruction; positions are relative to the first gene's start codon

Regulated operons:
Operon amtB2
  Sites: TGCTCAAATATTCACCA at -205 (score 4.2); AGCTTATTAATTAAGCA at -177 (score 4.3); CGCCCACTTAATGTGCA at -125 (score 4.3)
  amtB2 (amb1969): Ammonium transporter
Operon nifR3-ntrB-ntrC-ntrY-ntrX
  Site: TGCATAATAAATACGCA at -110 (score 4.6)
  nifR3 (amb2365): Nitrogen assimilation transcriptional regulator NtrX, Fis family
  ntrB (amb2366): Nitrogen regulation protein NR(II) (EC 2.7.3.-)
  ntrC (amb2367): Nitrogen regulation protein NR(I), Fis family
  ntrY (amb2368): Nitrogen regulation protein NtrY, sensor kinase (EC 2.7.3.-)
  ntrX (amb2369): Nitrogen assimilation transcriptional regulator NtrX, Fis family
Operon amtB
  Sites: AGCACAAAATTTGACCA at -220 (score 4.2); TGCCCAAAACTTCATCA at -189 (score 4.3)
  amtB (amb0014): Ammonium transporter
Operon glnK
  Site: CGCTCAAGATTCGTGCG at -241 (score 4.2)
  glnK (amb0013): Nitrogen regulatory protein P-II
Operon nrtA-nrtB-nrtC
  Site: CGATTAAATTTTAAGCA at -297 (score 4.3)
  nrtA (amb0537): Nitrate ABC transporter, substrate-binding component
  nrtB (amb0536): Nitrate ABC transporter, permease component
  nrtC (amb0535): Nitrate ABC transporter, ATP-binding component
Operon nrtA2-nasD-nasE-nasA
  Site: TGTTTATTTTTTAGGCA at -289 (score 4.2)
  nrtA2 (amb0534): Nitrate ABC transporter, substrate-binding component
  nasD (amb0533): Nitrite reductase, large subunit (EC 1.7.1.4)
  nasE (amb0532): Nitrite reductase, small subunit (EC 1.7.1.4)
  nasA (amb0531): Assimilatory nitrate reductase large subunit (EC:1.7.99.4)
Operon glnB-glnA
  Site: TGCCCAGGAAATAGGCG at -120 (score 4.3)
  glnB (amb0695): Nitrogen regulatory protein P-II
  glnA (amb0696): Glutamine synthetase type I (EC 6.3.1.2)
